Organism: Synechococcus sp. (strain WH7803)

Member: 2-dehydro-3-deoxyphosphooctonate aldolase, gene kdsA (SynWH7803_0231), UniProt A5GI92, EC 2.5.1.55
  D-arabinose 5-phosphate + phosphoenolpyruvate + H2O = 3-deoxy-alpha-D-manno-2-octulosonate-8-phosphate + phosphate [RHEA:14053]
  Location: Cytoplasm
  Evidence for the pathway: by sequence model

Pathway: lipopolysaccharide biosynthesis (bacterial outer membrane biogenesis) in Synechococcus sp. (strain WH7803).
